EC 2.4.2.1: purine-nucleoside phosphorylase (BRENDA) (part 1 of 13)
Reaction: purine deoxyribonucleoside + phosphate = purine + 2-deoxy-alpha-D-ribose 1-phosphate
Class: Transferases > Glycosyltransferases > Pentosyltransferases
Synonyms: 5'-deoxy-5'-methylthioadenosine phosphorylase II, 5'-methythioadenosine phosphorylase, adenine nucleoside phosphorylase, adenosine phosphorylase, AgPNP, ANP, ApMTAP, apPNP, bovPNP, bPNO, CKP1, cytokinin riboside phosphorylase, DeoD, EcPNP, flB, hPNP, HsPNO, HsPNP, inosine phosphorylase, inosine-guanosine phosphorylase, MTAPII, nucleotide phosphatase (2.4.2.1), PfPNP, phosphorylase, purine nucleoside, PiPNP, PNP, PNP-II, PNPase, Pu-NPase, PUNP, PUNPI, PUNPII, purine deoxynucleoside phosphorylase, purine deoxyribonucleoside phosphorylase, purine nucleoside phosphorylase, purine nucleoside phosphorylase DeoD, purine nucleoside phosphorylase II, purine ribonucleoside phosphorylase, SalT, SSO2343, TgPNP, TvPNP
BRENDA pathways: methionine metabolism; purine metabolism
KEGG pathways: Biosynthesis of secondary metabolites; Cysteine and methionine metabolism; Nicotinate and nicotinamide metabolism; Purine metabolism
MetaCyc pathways: S-methyl-5'-thioadenosine degradation II; S-methyl-5'-thioadenosine degradation III; adenine and adenosine salvage I; adenine and adenosine salvage III; adenine and adenosine salvage V; adenosine nucleotides degradation II; arsenic detoxification (mammals); fluoroacetate and fluorothreonine biosynthesis; guanine and guanosine salvage I; guanosine nucleotides degradation III; inosine 5'-phosphate degradation; nucleoside and nucleotide degradation (archaea); purine deoxyribonucleosides degradation I; purine deoxyribonucleosides degradation II; purine ribonucleosides degradation; salinosporamide A biosynthesis; xanthine and xanthosine salvage

Agarwal, R.P.; Parks, R.E. Purine nucleoside phosphorylase from human erythrocytes. IV. Crystallization and some properties (1969), J. Biol. Chem., 244, 644-647.
Organisms: Bos taurus, Homo sapiens
Substrates and products: deoxyinosine + phosphate <=> hypoxanthine + alpha-D-deoxyribose 1-phosphate [Homo sapiens, Bos taurus]; inosine + phosphate -> hypoxanthine + alpha-D-ribose 1-phosphate [Homo sapiens, Bos taurus]
Activators (+): Inosine (substrate activation) [Homo sapiens]; Inosine (no substrate activation) [Bos taurus]
Inhibitors (-): guanine [Bos taurus, Homo sapiens]
Ki: 0.005 mM for guanine [Homo sapiens]
Source tissue: erythrocyte [Homo sapiens]; spleen [Homo sapiens, Bos taurus]
Molecular weight: 81000 Da (gel filtration) [Homo sapiens]
pH stability: 6.2-10 (5 min, stable) [Homo sapiens]
Thermal stability: 57 °C (15 min, 50% inactivation) [Homo sapiens]

Kamel, M.Y.; Fahmy, A.S.; Ghazy, A.H.; Mohamed, M.A. Purification and characterization of purine nucleoside phosphorylase from developing embryos of Hyalomma dromedarii (1991), Biochem. Cell Biol., 69, 223-231.
Organisms: Hyalomma dromedarii
Reaction and mechanism: purine ribonucleoside + phosphate = purine + alpha-D-ribose 1-phosphate (sequential mechanism)
Substrates and products: deoxyguanosine + phosphate -> guanine + alpha-D-deoxyribose 1-phosphate; deoxyinosine + phosphate -> hypoxanthine + 2-deoxy-alpha-D-ribose 1-phosphate; guanosine + phosphate -> guanine + alpha-D-ribose 1-phosphate; inosine + phosphate -> hypoxanthine + alpha-D-ribose 1-phosphate
Inhibitors (-): 2-mercaptoethanol
KM: 0.31 mM for Inosine; 0.33 mM for deoxyguanosine; 0.67 mM for deoxyinosine
Source tissue: embryo
Subunits: monomer (1 * 56000-58000)
Molecular weight: 56000-58000 Da
pH optimum: 6.5
Stability: unstable in presence of 2-mercaptoethanol
Oxidation stability: photooxidation in presence of methylene blue

Osman, A.M.; Del Corso, A.; Mohamed, A.S.; Ipata, P.L.; Mura, U. Liver purine nucleoside phosphorylase in Camelus dromedarius: purification and properties (1990), Comp. Biochem. Physiol. B, 97, 177-182.
Organisms: Camelus dromedarius
Substrates and products: inosine + phosphate -> hypoxanthine + alpha-D-ribose 1-phosphate
Source tissue: liver
Subunits: dimer (2 * 44000, SDS-PAGE)
Molecular weight: 44000 Da (2 * 44000, SDS-PAGE)

Parks, R.E.; Agarwal, R.P. Purine nucleoside phosphorylase (1972), The Enzymes, 3rd Ed. (Boyer, P. D. , ed. ), 7, 483-514.
Organisms: Aeromonas hydrophila, Bacillus cereus, Bacillus licheniformis, Bacillus subtilis, Bacterium cadaveris, Bos taurus, Brevibacillus brevis, Canis lupus familiaris, Clavibacter michiganensis subsp. sepedonicus, Columba livia, Equus caballus, Escherichia coli, Felis catus, Gallus gallus, Homo sapiens, Klebsiella aerogenes, Lactobacillus leichmannii, Leucisus rusticus, Macaca mulatta, Micrococcus luteus, Oryctolagus cuniculus, Papio hamadryas, Pectobacterium carotovorum, Proteus vulgaris, Rattus norvegicus, salmon, Salmonella enterica subsp. enterica serovar Enteritidis, Shewanella putrefaciens, Sus scrofa
Natural substrates and products: in fish skin the enzyme plays a key role in the deposition of guanine and hypoxanthine crystals [salmon, Leucisus rusticus]; cellular function seems concerned primarily with nucleoside breakdown [Homo sapiens]
Substrates and products: 6-mercaptopurine riboside + phosphate -> alpha-D-ribose 1-phosphate + 6-mercaptopurine [Homo sapiens]; adenine + deoxyribose 1-phosphate -> deoxyadenosine + phosphate [Homo sapiens]; adenosine + phosphate -> adenine + alpha-D-ribose 1-phosphate [Rattus norvegicus]; deoxyguanosine + phosphate -> guanine + alpha-D-deoxyribose 1-phosphate [Bacillus subtilis, Escherichia coli, Homo sapiens, Rattus norvegicus, Bos taurus, Oryctolagus cuniculus, Pectobacterium carotovorum]; deoxyinosine + phosphate <=> hypoxanthine + alpha-D-deoxyribose 1-phosphate [Bacillus subtilis, Escherichia coli, Homo sapiens, Bos taurus, Klebsiella aerogenes, Pectobacterium carotovorum]; deoxyinosine + phosphate -> hypoxanthine + 2-deoxy-alpha-D-ribose 1-phosphate [Bacillus cereus]; guanosine + phosphate -> guanine + alpha-D-ribose 1-phosphate [Bacillus subtilis, Escherichia coli, Homo sapiens, Rattus norvegicus, Bos taurus, Oryctolagus cuniculus, Proteus vulgaris, Pectobacterium carotovorum]; inosine + phosphate -> hypoxanthine + alpha-D-ribose 1-phosphate [Gallus gallus, Bacillus subtilis, Escherichia coli, Homo sapiens, Rattus norvegicus, Bos taurus, Oryctolagus cuniculus, Bacillus cereus, Proteus vulgaris, Pectobacterium carotovorum]; inosine + phosphate <=> hypoxanthine + alpha-D-ribose 1-phosphate [Escherichia coli, Homo sapiens, Bos taurus, Oryctolagus cuniculus, Klebsiella aerogenes]; xanthosine + arsenate -> xanthine + alpha-D-ribose 1-arsenate [Homo sapiens]
Inhibitors (-): 2-Amino-6-methylthiopurine [Homo sapiens]; 6-Mercaptopurine [Homo sapiens]; 6-methylthiopurine [Homo sapiens]; 6-Thioxanthine [Homo sapiens]; 7-Deazainosine [Bos taurus, Escherichia coli, Homo sapiens]; 7-deazathioinosine [Homo sapiens]; adenine [Homo sapiens]; allopurinol [Homo sapiens]; deoxyinosine [Homo sapiens]; diphosphate [Homo sapiens]; formycin B [Bos taurus, Escherichia coli, Homo sapiens]; guanine [Bos taurus, Escherichia coli, Gallus gallus, Homo sapiens, Oryctolagus cuniculus]; hypoxanthine [Bos taurus, Homo sapiens, Oryctolagus cuniculus]; Inosine [Bacillus subtilis, Homo sapiens, Rattus norvegicus]; Oxoallopurinol [Homo sapiens]; phosphate [Homo sapiens]
Ki: 0.01 mM for hypoxanthine [Homo sapiens]; 0.073 mM for 6-Mercaptopurine [Homo sapiens]; 0.13 mM for 6-methylthiopurine [Homo sapiens]; 0.26 mM for Inosine [Homo sapiens]; 0.3 mM for 2-Amino-6-methylthiopurine [Homo sapiens]; 0.33 mM for diphosphate [Homo sapiens]; 0.33 mM for 7-Deazainosine [Homo sapiens]; 0.5 mM for formycin B [Homo sapiens]; 0.81 mM for Oxoallopurinol [Homo sapiens]; 0.97 mM for allopurinol [Homo sapiens]; 1.1 mM for 6-Thioxanthine [Homo sapiens]; 1.5 mM for deoxyinosine [Homo sapiens]; 4.4 mM for phosphate (with ribose 1-phosphate as variable substrate and guanine as fixed substrate) [Homo sapiens]; 6.6 mM for adenine [Homo sapiens]; 26 mM for phosphate (with guanine as variable substrate and ribose 1-phosphate as fixed substrate) [Homo sapiens]
KM: 0.019 mM for hypoxanthine [Homo sapiens]; 0.07 mM for 6-mercaptopurine riboside [Homo sapiens]; 0.11 mM for Inosine (enzyme from vegetative cells) [Bacillus cereus]; 0.14 mM for Inosine (enzyme from spores) [Bacillus cereus]; 0.17 mM for Inosine [Bos taurus]; 0.18 mM for deoxyguanosine [Bos taurus]; 0.18 mM for deoxyinosine [Escherichia coli, Bacillus cereus]; 0.216 mM for guanosine [Rattus norvegicus]; 0.27 mM for hypoxanthine [Rattus norvegicus]; 0.34 mM for adenine [Rattus norvegicus]; 0.376 mM for phosphate [Rattus norvegicus]; 0.4 mM for hypoxanthine [Bos taurus]; 0.41 mM for adenine [Homo sapiens]; 0.5 mM for ribose 1-phosphate [Bos taurus]; 0.74 mM for phosphate [Homo sapiens]; 0.8 mM for guanine [Homo sapiens]; 1.8 mM for arsenate [Homo sapiens]; 5.1 mM for phosphate (enzyme from vegetative cells) [Bacillus cereus]; 7.2 mM for phosphate (enzyme from spores) [Bacillus cereus]
Source tissue: ascites [Homo sapiens]; bone marrow [Oryctolagus cuniculus]; brain [Homo sapiens, Bos taurus, Oryctolagus cuniculus]; cardiac muscle [Homo sapiens]; erythrocyte [Gallus gallus, Homo sapiens, Sus scrofa, Oryctolagus cuniculus, Canis lupus familiaris, Felis catus, Macaca mulatta, Columba livia, Papio hamadryas]; gastrointestinal tract [Homo sapiens]; heart [Macaca mulatta]; intestinal mucosa [Macaca mulatta]; kidney [Oryctolagus cuniculus, Macaca mulatta]; leukocyte [Homo sapiens]; liver [Gallus gallus, Rattus norvegicus, Bos taurus, Oryctolagus cuniculus, Equus caballus, Macaca mulatta]; lung [Macaca mulatta]; lymph node [Macaca mulatta]; skeletal muscle [Homo sapiens, Macaca mulatta]; skin [Leucisus rusticus]; skin fibroblast [Homo sapiens]; spleen [Homo sapiens, Bos taurus, Oryctolagus cuniculus, Macaca mulatta]; spore [Bacillus cereus]; thymus [Macaca mulatta]; vegetative cell [Bacillus cereus]
Application: medicine [Escherichia coli, Bos taurus]; medicine (the purine nucleoside phosphorylases may play a role in chemotherapy in two ways: 1. by catalyzing the breakdown of nucleosides that contain purine analogs and by promoting the incorporation of purine and pyrimidine analogs into the nucleotides and nucleic acids of the cell by increasing the intracellular pool of ribose 1-phosphate and deoxyribose 1-phosphate) [Homo sapiens]

Cook, W.J.; Ealick, S.E.; Krenitsky, T.A.; Stoeckler, J.D.; Helliwell, J.R.; Bugg, C.E. Crystallization and preliminary x-ray investigation of purine-nucleoside phosphorylase from Escherichia coli (1985), J. Biol. Chem., 260, 12968-12969.
Organisms: Escherichia coli
Subunits: hexamer (6 * 24000, calculation from X-ray analysis)
Molecular weight: 24000 Da (6 * 24000, calculation from X-ray analysis)
Stability: moderatly stable to X-rays
Crystal structure: crystals for X-ray analysis are obtained by vapor-diffusion equilibration of droplets hanging from siliconized coverslips inverted on Linbro plates

Cook, W.J.; Ealick, S.E.; Bugg, C.E.; Stoeckler, J.D.; Parks, R.E. Crystallization and preliminary X-ray investigation of human erythrocytic purine nucleoside phosphorylase (1981), J. Biol. Chem., 256, 4079-4080.
Organisms: Homo sapiens
Source tissue: erythrocyte
Subunits: trimer (3 * 31000-32000, calculation from X-ray analysis)
Molecular weight: 94000 Da (calculation from X-ray analysis)
Stability: moderatly stable to X-rays
Crystal structure: crystals for X-ray analysis are obtained by vapor-diffusion equilibration of droplets hanging from siliconized coverslips inverted on Linbro plates

Murakami, K.; Tsushima, K. Crystallization and some properties of purine nucleoside phosphorylase from chicken liver (1975), Biochim. Biophys. Acta, 384, 390-398.
Organisms: Gallus gallus
Reaction and mechanism: purine ribonucleoside + phosphate = purine + alpha-D-ribose 1-phosphate (rapid equilibrium bi bi reaction)
Activators (+): Inosine (activates the crystalline enzyme)
Inhibitors (-): alpha-D-ribose 1-phosphate (product inhibition); guanine (product inhibition)
Source tissue: liver

Lewis, A.S.; Lowy, B.A. Human erythrocyte purine nucleoside phosphorylase: molecular weight and physical properties. A Theorell-Chance catalytic mechanism (1979), J. Biol. Chem., 254, 9927-9932.
Organisms: Homo sapiens
Reaction and mechanism: purine ribonucleoside + phosphate = purine + alpha-D-ribose 1-phosphate (Theorell-Chance mechanism)
Substrates and products: 6-mercaptoguanosine + phosphate -> alpha-D-ribose 1-phosphate + 6-mercaptoguanine; deoxyguanosine + phosphate -> guanine + alpha-D-deoxyribose 1-phosphate; guanosine + phosphate <=> guanine + alpha-D-ribose 1-phosphate; inosine + phosphate <=> hypoxanthine + alpha-D-ribose 1-phosphate
Inhibitors (-): alpha-D-ribose 1-phosphate; guanine; guanosine (product inhibition); phosphate (product inhibition)
Ki: 0.01 mM for guanosine (with guanine as variable substrate and ribose 1-phosphate as fixed substrate); 0.0125 mM for guanine (with guanosine as variable substrate and phosphate as fixed substrate)
KM: 0.0308 mM for guanine; 0.039 mM for hypoxanthine; 0.0443 mM for guanosine; 0.0443 mM for deoxyguanosine; 0.05 mM for Inosine; 0.167 mM for 6-mercaptoguanosine; 0.228 mM for alpha-D-ribose 1-phosphate (reaction with guanine); 13.1 mM for phosphate (reaction with guanosine)
Specific activity: 55 µmol/min/mg (reaction with guanosine)
Source tissue: erythrocyte
Subunits: monomer (2 * 32000, SDS-PAGE)
Molecular weight: 32000 Da (2 * 32000, SDS-PAGE); 67000 Da (equilibrium sedimentation, gel filtration, amino acid analysis)

Bzowska, A.; Kulikowska, E.; Shugar, D. Formycins A and B and some analogues: selective inhibitors of bacterial (Escherichia coli) purine nucleoside phosphorylase (1992), Biochim. Biophys. Acta, 1120, 239-247.
Organisms: Escherichia coli
Substrates and products: 7-methyladenosine + phosphate -> 7-methyladenine + alpha-D-ribose 1-phosphate; 7-methylguanosine + phosphate -> 7-methylguanine + alpha-D-ribose 1-phosphate; inosine + phosphate -> hypoxanthine + alpha-D-ribose 1-phosphate
Inhibitors (-): 6-methylformycin; Formycin A; formycin B; N(1)-Methylformycin A; N(6)-Methylformycin A (competitive with respect to inosine, 7-methylguanosine and 7-methyladenosine); N(6)-methylformycin B; oxoformycin A (weak); oxoformycin B (weak)
Ki: 0.0003 mM for N(6)-methyl-formycin A (pH 7); 0.0046 mM for formycin B (pH 7); 0.0053 mM for Formycin A; 0.018 mM for N(6)-methylformycin B (pH 7); 0.027 mM for N(1)-Methylformycin A (pH 7); 0.18 mM for oxoformycin B (pH 7); 0.2 mM for oxoformycin A (pH 7)

Robertson, B.C.; Hoffee, P.A. Purification and properties of purine nucleoside phosphorylase from Salmonella typhimurium (1973), J. Biol. Chem., 248, 2040-2043.
Organisms: Salmonella enterica subsp. enterica serovar Typhimurium
Protein: LT-2
Substrates and products: adenosine + phosphate -> adenine + alpha-D-ribose 1-phosphate; deoxyadenosine + phosphate -> alpha-D-ribose 1-phosphate + adenine; deoxyguanosine + phosphate -> guanine + alpha-D-deoxyribose 1-phosphate; deoxyinosine + phosphate <=> hypoxanthine + alpha-D-deoxyribose 1-phosphate; guanosine + phosphate -> guanine + alpha-D-ribose 1-phosphate; inosine + phosphate -> hypoxanthine + alpha-D-ribose 1-phosphate
Metals and ions: Co2+ (1 mM, 1.65fold stimulation)
KM: 0.047 mM for deoxyinosine; 0.05 mM for Inosine; 0.37 mM for phosphate (reaction with inosine)
Specific activity: 160 µmol/min/mg
Subunits: hexamer (6 * 23500, SDS-PAGE)
Molecular weight: 23500 Da (6 * 23500, SDS-PAGE); 130000 Da (gel filtration); 141000 Da (equilibrium sedimentation)
pH optimum: 7.5

Jensen, K.J. Two purine nucleoside phosphorylases in Bacillus subtilis. Purification and some properties of the adenosine-specific phosphorylase (1978), Biochim. Biophys. Acta, 525, 346-356.
Organisms: Bacillus subtilis
Protein: two purine nucleoside phosphorylases: 1. inosine-guanosine phosphorylase, 2. adenosine-specific phosphorylase
Substrates and products: adenosine + phosphate -> adenine + alpha-D-ribose 1-phosphate (reaction with adenosine-specific phosphorylase, no activity with inosine-guanosine phosphorylase); deoxyadenosine + phosphate -> alpha-D-ribose 1-phosphate + adenine (reaction with adenosine-specific phosphorylase, no activity with inosine-guanosine phosphorylase); deoxyguanosine + phosphate -> guanine + alpha-D-deoxyribose 1-phosphate (reaction with ionosine-guanosine phosphorylase, very low activity with the adenosine-specific phosphorylase); deoxyinosine + phosphate <=> hypoxanthine + alpha-D-deoxyribose 1-phosphate (reaction with inosine-guanosine phosphorylase, no activity with the adenosine-specific phosphorylase); guanosine + phosphate -> guanine + alpha-D-ribose 1-phosphate (reaction with inosine-guanosine phosphorylase, no activity with the adenosine-specific phosphorylase); inosine + phosphate -> hypoxanthine + alpha-D-ribose 1-phosphate (reaction with ionosine-guanosine phosphorylase, no activity with the adenosine-specific phosphorylase); two purine nucleoside phosphorylases: 1. inosine-guanosine phosphorylase, 2. adenosine-specific phosphorylase
Inhibitors (-): guanosine (strong competitive inhibitor with deoxyinosine as substrate); Inosine (strong competitive inhibitor with deoxyinosine as substrate); PCMB (adenosine-specific phosphorylase)
KM: 0.2 mM for Inosine (inosine-guanosine phosphorylase); 3.9 mM for phosphate (reaction with inosine, inosine-guanosine phosphorylase)
Specific activity: 73 µmol/min/mg (adenosine-specific phosphorylase); 100 µmol/min/mg (inosine-guanosine phosphorylase)
Subunits: x * 28000, inosine-guanosine phosphorylase, SDS-PAGE; hexamer (6 * 25500, adenosine-specific phosphorylase, SDS-PAGE)
Molecular weight: 25500 Da (6 * 25500, adenosine-specific phosphorylase, SDS-PAGE); 28000 Da (x * 28000, inosine-guanosine phosphorylase, SDS-PAGE); 95000 Da (inosine-guanosine phosphoylase, gel filtration); 153000 Da (adenosine-specific phosphorylase, gel filtration)
Purification: two purine nucleoside phosphorylases: 1. inosine-guanosine phosphorylase, 2. adenosine-specific phosphorylase

Schimandle, C.M.; Tanigoshi, L.; Mole, L.A.; Sherman, I.W. Purine nucleoside phosphorylase of the malarial parasite, Plasmodium lophurae (1985), J. Biol. Chem., 260, 4455-4460.
Organisms: Plasmodium lophurae
Substrates and products: guanosine + phosphate -> guanine + alpha-D-ribose 1-phosphate (2.3% of the activity with inosine); inosine + phosphate <=> hypoxanthine + alpha-D-ribose 1-phosphate
Inhibitors (-): 8-aminoguanosine; Azaguanine; formycin B
Ki: 0.00039 mM for formycin B
KM: 0.032 mM for Inosine; 0.082 mM for hypoxanthine
Specific activity: 8.7 µmol/min/mg
Subunits: pentamer (5 * 23900, SDS-PAGE)
Molecular weight: 23900 Da (5 * 23900, SDS-PAGE); 121800 Da (non-denaturing PAGE); 128800 Da (gel filtration)
pH optimum: 5.5-7.5
Storage: -20°C, 50 mM Tris-HCl, 10 mM 2-mercaptoethanol, pH 7.0, stable for several months

Umemura, S.; Nishino, T.; Murakami, K.; Tsushima, K. Trimeric purine nucleoside phosphorylase from chicken liver having a proteolytic nick on each subunit and its kinetic properties (1982), J. Biol. Chem., 257, 13374-13378.
Organisms: Gallus gallus
Substrates and products: inosine + phosphate -> hypoxanthine + alpha-D-ribose 1-phosphate
Source tissue: liver
Subunits: x * 24000, SDS-PAGE
Molecular weight: 24000 Da (x * 24000, SDS-PAGE); 90000 Da (gel filtration); 90000 Da (equilibrium sedimentation)
pH optimum: 6

Osborne, W.R.A. Human red cell purine nucleoside phosphorylase. Purification by biospecific affinity chromatography and physical properties (1980), J. Biol. Chem., 255, 7089-7092.
Organisms: Homo sapiens
Substrates and products: inosine + phosphate -> hypoxanthine + alpha-D-ribose 1-phosphate
Inhibitors (-): 6-hydroxy-9-p-aminobenzylpurine
Ki: 0.203 mM for 6-hydroxy-9-p-aminobenzylpurine
KM: 0.0556 mM for Inosine
Specific activity: 95 µmol/min/mg
Source tissue: erythrocyte
Subunits: trimer (3 * 31600, SDS-PAGE)
Molecular weight: 31600 Da (3 * 31600, SDS-PAGE); 94000 Da (gel filtration)

Surette, M.; Gill, T.; MacLean, S. Purification and characterization of purine nucleoside phosphorylase from Proteus vulgaris (1990), Appl. Environ. Microbiol., 56, 1435-1439.
Organisms: Proteus vulgaris
Substrates and products: guanosine + phosphate -> guanine + alpha-D-ribose 1-phosphate; inosine + phosphate -> hypoxanthine + alpha-D-ribose 1-phosphate
Inhibitors (-): adenosine
Ki: 0.049 mM for adenosine
KM: 0.013 mM for phosphate (reaction with inosine); 0.015 mM for phosphate (reaction with guanosine); 0.029 mM for guanosine; 0.039 mM for Inosine
Molecular weight: 120000 Da (non-denaturing PAGE)
pH optimum: 7-7.5 (TES buffer)
pH range: 6.8-7.8 (pH 6.8: about 70% of maximal activity, pH 7.8: about 40% of maximal activity)

Murakami, K.; Tsushima, K. Molecular properties and a nonidentical trimeric structure of purine nucleoside phosphorylase from chicken liver (1976), Biochim. Biophys. Acta, 435, 205-210.
Organisms: Gallus gallus
Source tissue: liver
Subunits: trimer (1 * 30000 + 2 * 27000, gel filtration with 6 M guanidine HCl); trimer (1 * 32000 + 2 * 28000, SDS-PAGE)
Molecular weight: 27000 Da (1 * 30000 + 2 * 27000, gel filtration with 6 M guanidine HCl); 28000 Da (1 * 32000 + 2 * 28000, SDS-PAGE); 30000 Da (1 * 30000 + 2 * 27000, gel filtration with 6 M guanidine HCl); 32000 Da (1 * 32000 + 2 * 28000, SDS-PAGE); 89000 Da (gel filtration); 90000 Da (equilibrium sedimentation)

Hori, N.; Watanabe, M.; Yamazaki, Y.; Mikami, Y. Purification and characterization of thermostable purine nucleoside phosphorylase of Bacillus stearothermophilus JTS 859 (1989), Agric. Biol. Chem., 53, 2205-2210.
Organisms: Geobacillus stearothermophilus, Geobacillus stearothermophilus JTS 859
Protein: JTS 859 [Geobacillus stearothermophilus, Geobacillus stearothermophilus JTS 859]
Substrates and products: deoxyguanosine + phosphate -> guanine + alpha-D-deoxyribose 1-phosphate [Geobacillus stearothermophilus, Geobacillus stearothermophilus JTS 859]; deoxyinosine + phosphate <=> hypoxanthine + alpha-D-deoxyribose 1-phosphate [Geobacillus stearothermophilus, Geobacillus stearothermophilus JTS 859]; guanosine + phosphate -> guanine + alpha-D-ribose 1-phosphate [Geobacillus stearothermophilus, Geobacillus stearothermophilus JTS 859]; inosine + phosphate -> hypoxanthine + alpha-D-ribose 1-phosphate [Geobacillus stearothermophilus, Geobacillus stearothermophilus JTS 859]
Inhibitors (-): HgCl2 [Geobacillus stearothermophilus]; PCMB [Geobacillus stearothermophilus]
KM: 0.1 mM for 2'-deoxyguanosine [Geobacillus stearothermophilus]; 0.14 mM for guanosine [Geobacillus stearothermophilus]; 0.2 mM for deoxyinosine [Geobacillus stearothermophilus]
Specific activity: 405 µmol/min/mg [Geobacillus stearothermophilus]
Subunits: dimer (2 * 34000, SDS-PAGE) [Geobacillus stearothermophilus]
Molecular weight: 34000 Da (2 * 34000, SDS-PAGE) [Geobacillus stearothermophilus]; 68000 Da (gel filtration) [Geobacillus stearothermophilus]
pH optimum: 7.5-11 [Geobacillus stearothermophilus]
pH range: 6-12 (pH 6.0: about 65% of maximal activity, pH 12.0: about 25% of maximal activity) [Geobacillus stearothermophilus]
Temperature optimum: 80 °C [Geobacillus stearothermophilus]
Thermal stability: 70 °C (30 h, stable) [Geobacillus stearothermophilus]; 80 °C (half-life is 16 h in 20 mM potassium phosphate and 1 mM inosine, pH 7.0) [Geobacillus stearothermophilus]

Utagawa, T.; Morisawa, H.; Yamanaka, S.; Yamazaki, A.; Yoshinaga, F.; Hirose, Y. Properties of nucleoside phosphorylase from Enterobacter aerogenes (1985), Agric. Biol. Chem., 49, 3239-3246.
Organisms: Klebsiella aerogenes, Klebsiella aerogenes AJ 11125
Substrates and products: adenine arabinoside + phosphate -> alpha-D-arabinose 1-phosphate + adenine (49% of the activity with adenosine) [Klebsiella aerogenes]; adenosine + phosphate -> adenine + alpha-D-ribose 1-phosphate (best substrate) [Klebsiella aerogenes, Klebsiella aerogenes AJ 11125]; deoxyadenosine + phosphate -> alpha-D-ribose 1-phosphate + adenine (2'-deoxyadenosine, 65% of the activity with adenosine. 3'-deoxyadenosine, 8% of the activity with adenosine) [Klebsiella aerogenes, Klebsiella aerogenes AJ 11125]; deoxyinosine + phosphate <=> hypoxanthine + alpha-D-deoxyribose 1-phosphate (2'-deoxyinosine, 43% of the activity with adenosine) [Klebsiella aerogenes, Klebsiella aerogenes AJ 11125]; inosine + phosphate <=> hypoxanthine + alpha-D-ribose 1-phosphate (34% of the activity with adenosine) [Klebsiella aerogenes, Klebsiella aerogenes AJ 11125]; inosine + phosphate <=> hypoxanthine + alpha-D-ribose 1-phosphate (equilibrium when 65% of inosine has been phosphorylated) [Klebsiella aerogenes, Klebsiella aerogenes AJ 11125]
KM: 0.8 mM for Inosine (40°C) [Klebsiella aerogenes]; 2.2 mM for Inosine (60°C) [Klebsiella aerogenes]
pH optimum: 6.8 [Klebsiella aerogenes]
Temperature optimum: 60 °C [Klebsiella aerogenes]
Thermal stability: 30 °C (1 month, less than 20% loss of activity) [Klebsiella aerogenes]; 60 °C (half-life: around 1 week) [Klebsiella aerogenes]
Storage: 30°C, 1 month, less than 20% loss of activity [Klebsiella aerogenes]

Machida, Y.; Nakanishi, T. Properties of purine nucleoside phosphorylase from Enterobacter cloacae (1981), Agric. Biol. Chem., 45, 1801-1807.
Organisms: Alcaligenes faecalis, Alcaligenes faecalis KY3106, Arthrobacter nucleogenes, Arthrobacter nucleogenes KY3168, Bacterium cadaveris, Bacterium cadaveris KY3402, Cellulomonas cellasea, Cellulomonas cellasea KY3491, Corynebacterium vitaeruminis, Corynebacterium vitaeruminis KY3459, Enterobacter cloacae, Enterobacter cloacae KY3074, Micrococcus luteus, Micrococcus luteus KY 3760, Proteus mirabilis, Proteus mirabilis KY4057, Xanthomonas campestris, Xanthomonas campestris KY4208
Protein: KY3106 [Alcaligenes faecalis, Alcaligenes faecalis KY3106]; KY3168 [Arthrobacter nucleogenes, Arthrobacter nucleogenes KY3168]; KY3402 [Bacterium cadaveris, Bacterium cadaveris KY3402]; KY3491 [Cellulomonas cellasea, Cellulomonas cellasea KY3491]; KY3459 [Corynebacterium vitaeruminis, Corynebacterium vitaeruminis KY3459]; KY3074 [Enterobacter cloacae, Enterobacter cloacae KY3074]; KY 3760 [Micrococcus luteus, Micrococcus luteus KY 3760]; KY4057 [Proteus mirabilis, Proteus mirabilis KY4057]; KY4208 [Xanthomonas campestris, Xanthomonas campestris KY4208]
Substrates and products: deoxyadenosine + phosphate -> alpha-D-ribose 1-phosphate + adenine (112.9% of the activity with inosine) [Enterobacter cloacae, Enterobacter cloacae KY3074]; guanosine + phosphate -> guanine + alpha-D-ribose 1-phosphate (47.4% of the reaction with inosine) [Enterobacter cloacae, Enterobacter cloacae KY3074]; inosine + phosphate <=> hypoxanthine + alpha-D-ribose 1-phosphate (the equilibrium is reached when approximately 14% of inosine is phosphorylated) [Enterobacter cloacae, Enterobacter cloacae KY3074]; xanthosine + phosphate -> alpha-D-ribose 1-phosphate + xanthine (43.5% of the activity with inosine) [Enterobacter cloacae, Enterobacter cloacae KY3074]
KM: 0.0578 mM for phosphate [Enterobacter cloacae]; 0.09 mM for Inosine [Enterobacter cloacae]
Specific activity: 7.9 µmol/min/mg [Enterobacter cloacae]
Molecular weight: 87000 Da (gel filtration) [Enterobacter cloacae]
pH optimum: 7.5-8.5 [Enterobacter cloacae]
pH range: 6-10 (pH 6.0: about 60% of maximal activity, pH 10.0: about 75% of maximal activity) [Enterobacter cloacae]
Temperature optimum: 50 °C [Enterobacter cloacae]
Temperature range: 30-70 °C (30°C: about 75% of maximal activity, 70°C: about 80% of maximal activity) [Enterobacter cloacae]
pH stability: 6.5 (80°C, 30 min, about 75% loss of activity) [Enterobacter cloacae]; 7-7.3 (80°C, 30 min, stable) [Enterobacter cloacae]; 8 (80°C, 30 min, about 35% loss of activity) [Enterobacter cloacae]
Thermal stability: 60 °C (30 min, stable) [Enterobacter cloacae]; 70 °C (30 min, about 90% loss of activity) [Enterobacter cloacae]
Purification: partial [Enterobacter cloacae]

Moyer, T.P.; Fischer, A.G. Purification and characterization of a purine-nucleoside phosphorylase from bovine thyroid (1976), Arch. Biochem. Biophys., 174, 622-629.
Organisms: Bos taurus
Substrates and products: adenosine + phosphate -> adenine + alpha-D-ribose 1-phosphate; deoxyadenosine + phosphate -> alpha-D-ribose 1-phosphate + adenine; deoxyguanosine + phosphate -> guanine + alpha-D-deoxyribose 1-phosphate; deoxyinosine + phosphate <=> hypoxanthine + alpha-D-deoxyribose 1-phosphate; guanosine + phosphate -> guanine + alpha-D-ribose 1-phosphate; inosine + phosphate -> hypoxanthine + alpha-D-ribose 1-phosphate; xanthosine + phosphate -> alpha-D-ribose 1-phosphate + xanthine
KM: 0.022 mM for guanosine; 0.027 mM for deoxyguanosine; 0.027 mM for deoxyinosine; 0.028 mM for Inosine; 0.095 mM for Xanthosine; 0.13 mM for adenosine; 0.145 mM for deoxyadenosine
Specific activity: 4.55 µmol/min/mg
Source tissue: thyroid gland
Molecular weight: 90000 Da (gel filtration)
pH optimum: 7

Shirae, H.; Yokozeki, K. Purifications and properties of orotidine-phosphorolyzing enzyme and purine nucleoside phosphorylase from Erwinia carotovora AJ 2992 (1991), Agric. Biol. Chem., 55, 1849-1857.
Organisms: Pectobacterium carotovorum, Pectobacterium carotovorum AJ 2992
Protein: AJ 2992 [Pectobacterium carotovorum, Pectobacterium carotovorum AJ 2992]
Substrates and products: 2',3'-dideoxyinosine + phosphate -> alpha-D-2,3-dideoxyribose 1-phosphate + hypoxanthine (12% of the activity with inosine) [Pectobacterium carotovorum]; adenosine + phosphate -> adenine + alpha-D-ribose 1-phosphate (48% of the activity with inosine) [Pectobacterium carotovorum, Pectobacterium carotovorum AJ 2992]; deoxyadenosine + phosphate -> alpha-D-ribose 1-phosphate + adenine (2'-deoxyadenosine, 57% of the activity with inosine. 3'-deoxyadenosine, 7% of the activity with inosine) [Pectobacterium carotovorum]; deoxyguanosine + phosphate -> guanine + alpha-D-deoxyribose 1-phosphate (2'-deoxyguanosine, 41% of the activity with inosine. 3'-deoxyguanosine, 16% of the activity with inosine) [Pectobacterium carotovorum, Pectobacterium carotovorum AJ 2992]; deoxyinosine + phosphate <=> hypoxanthine + alpha-D-deoxyribose 1-phosphate (136% of the activity with inosine) [Pectobacterium carotovorum, Pectobacterium carotovorum AJ 2992]; guanosine + phosphate -> guanine + alpha-D-ribose 1-phosphate (2'-deoxyinosine, 27% of the activity with inosine. 3'-deoxyinosine, 10% of the activity with inosine) [Pectobacterium carotovorum, Pectobacterium carotovorum AJ 2992]; inosine + phosphate -> hypoxanthine + alpha-D-ribose 1-phosphate [Pectobacterium carotovorum, Pectobacterium carotovorum AJ 2992]
Inhibitors (-): AgNO3 [Pectobacterium carotovorum]; CuSO4 [Pectobacterium carotovorum]; HgCl2 [Pectobacterium carotovorum]; PCMB [Pectobacterium carotovorum]
KM: 1.85 mM for guanosine (at 40°C) [Pectobacterium carotovorum]; 1.92 mM for Inosine (at 40°C) [Pectobacterium carotovorum]
Specific activity: 48.5 µmol/min/mg [Pectobacterium carotovorum]
Subunits: dimer (2 * 58000, SDS-PAGE) [Pectobacterium carotovorum]
Molecular weight: 58000 Da (non-denaturing PAGE) [Pectobacterium carotovorum]
pH optimum: 8.5 [Pectobacterium carotovorum]
Temperature optimum: 40 °C [Pectobacterium carotovorum]; 70 °C [Pectobacterium carotovorum]

Hori, N.; Watanabe, M.; Yamazaki, Y.; Mikami, Y. Purification and characterization of second thermostable purine nucleoside phosphorylase in Bacillus stearothermophilus JTS 859 (1989), Agric. Biol. Chem., 53, 3219-3224.
Organisms: Geobacillus stearothermophilus, Geobacillus stearothermophilus JTS 859
Protein: JTS 859 [Geobacillus stearothermophilus, Geobacillus stearothermophilus JTS 859]
Substrates and products: adenosine + phosphate -> adenine + alpha-D-ribose 1-phosphate (160% of the activity with inosine) [Geobacillus stearothermophilus, Geobacillus stearothermophilus JTS 859]; adenosine + phosphate -> adenine + alpha-D-ribose 1-phosphate (activity with OUNOII, no activity with PUNPI) [Geobacillus stearothermophilus]; deoxyadenosine + phosphate -> alpha-D-ribose 1-phosphate + adenine (2'-deoxyadenosine, 160% of the activity with inosine) [Geobacillus stearothermophilus]; deoxyguanosine + phosphate -> guanine + alpha-D-deoxyribose 1-phosphate (2'-deoxyguanosine, 469% of the activity with inosine) [Geobacillus stearothermophilus, Geobacillus stearothermophilus JTS 859]; deoxyinosine + phosphate <=> hypoxanthine + alpha-D-deoxyribose 1-phosphate (2'-deoxyinosine, 691% of the activity with inosine) [Geobacillus stearothermophilus, Geobacillus stearothermophilus JTS 859]; guanosine + phosphate -> guanine + alpha-D-ribose 1-phosphate (53% of the activity with inosine) [Geobacillus stearothermophilus, Geobacillus stearothermophilus JTS 859]; inosine + phosphate -> hypoxanthine + alpha-D-ribose 1-phosphate [Geobacillus stearothermophilus, Geobacillus stearothermophilus JTS 859]
Inhibitors (-): PCMB (no inhibition of PUNPII) [Geobacillus stearothermophilus]
KM: 0.075 mM for adenosine [Geobacillus stearothermophilus]; 0.19 mM for 2'-deoxyadenosine [Geobacillus stearothermophilus]; 0.22 mM for Inosine [Geobacillus stearothermophilus]; 0.34 mM for guanosine [Geobacillus stearothermophilus]; 0.92 mM for 2'-deoxyinosine [Geobacillus stearothermophilus]; 1.9 mM for 2'-deoxyguanosine [Geobacillus stearothermophilus]
Specific activity: 50.6 µmol/min/mg (PUNPII) [Geobacillus stearothermophilus]; 405 µmol/min/mg (PUNPI) [Geobacillus stearothermophilus]
Molecular weight: 113000 Da (gel filtration) [Geobacillus stearothermophilus]
pH optimum: 7-11 [Geobacillus stearothermophilus]
pH range: 5-11.5 (pH 5.0: about 50% of maximal activity, pH 11.5: about 85% of maximal activity) [Geobacillus stearothermophilus]
Temperature optimum: 70 °C [Geobacillus stearothermophilus]
Thermal stability: 70 °C (half-life of isoenzyme PUNPII is 15 min) [Geobacillus stearothermophilus]
Purification: PUNPI and PUNPII [Geobacillus stearothermophilus]